2 Fe(3+)-[Dph3] + NADH = 2 Fe(2+)-[Dph3] + NAD(+) + H(+)
Rhea reaction RHEA:71231

Left side:
- 2 x Fe(3+)-[Dph3]: GENERIC:18003; reactive part Fe(3+) (CHEBI:29034); reactive part an L-alpha amino acid residue (CHEBI:83228)
- NADH [NADH(2−)]: CHEBI:57945; formula C21H27N7O14P2, charge -2; SMILES NC(=O)C1=CN([C@@H]2O[C@H](COP(=O)([O-])OP(=O)([O-])OC[C@H]3O[C@@H](n4cnc5c(N)ncnc54)[C@H](O)[C@@H]3O)[C@@H](O)[C@H]2O)C=CC1
Right side:
- 2 x Fe(2+)-[Dph3]: GENERIC:18002; reactive part Fe(2+) (CHEBI:29033); reactive part an L-alpha amino acid residue (CHEBI:83228)
- NAD(+) [NAD(1−)]: CHEBI:57540; formula C21H26N7O14P2, charge -1; SMILES NC(=O)c1ccc[n+]([C@@H]2O[C@H](COP(=O)([O-])OP(=O)([O-])OC[C@H]3O[C@@H](n4cnc5c(N)ncnc54)[C@H](O)[C@@H]3O)[C@@H](O)[C@H]2O)c1
- H(+) [hydron]: CHEBI:15378; formula H, charge 1; SMILES [H+]
Reaction SMILES (left to right): [Fe+3].*N[C@@H](*)C(*)=O.[Fe+3].*N[C@@H](*)C(*)=O.NC(=O)C1=CN([C@@H]2O[C@H](COP(=O)([O-])OP(=O)([O-])OC[C@H]3O[C@@H](N4C=NC5=C4N=CN=C5N)[C@H](O)[C@@H]3O)[C@@H](O)[C@H]2O)C=CC1>>[Fe+2].*N[C@@H](*)C(*)=O.[Fe+2].*N[C@@H](*)C(*)=O.NC(=O)C1=CC=C[N+]([C@@H]2O[C@H](COP(=O)([O-])OP(=O)([O-])OC[C@H]3O[C@@H](N4C=NC5=C4N=CN=C5N)[C@H](O)[C@@H]3O)[C@@H](O)[C@H]2O)=C1.[H+]
Status: approved, chemically balanced.

Enzymes curated in Swiss-Prot (30 proteins, 30 organisms):
- Saccharomyces cerevisiae (strain ATCC 204508 / S288c) (Baker's yeast): CBR1, NADH-cytochrome b5 reductase 1 (P38626; physiological direction left-to-right; experimental; PMID:27694803)
- Aspergillus clavatus (strain ATCC 1007 / CBS 513.65 / DSM 816 / NCTC 3887 / NRRL 1 / QM 1276 / 107): cbr1, NADH-cytochrome b5 reductase 1 (A1C7E9; physiological direction left-to-right; by similarity)
- Aspergillus fischeri (strain ATCC 1020 / DSM 3700 / CBS 544.65 / FGSC A1164 / JCM 1740 / NRRL 181 / WB 181) (Neosartorya fischeri): cbr1, NADH-cytochrome b5 reductase 1 (A1DHW1; physiological direction left-to-right; by similarity)
- Aspergillus fumigatus (strain ATCC MYA-4609 / CBS 101355 / FGSC A1100 / Af293) (Neosartorya fumigata): cbr1, NADH-cytochrome b5 reductase 1 (Q4X0B5; physiological direction left-to-right; by similarity)
- Aspergillus nidulans (strain FGSC A4 / ATCC 38163 / CBS 112.46 / NRRL 194 / M139) (Emericella nidulans): cbr1, NADH-cytochrome b5 reductase 1 (Q5AZB4; physiological direction left-to-right; by similarity)
- Aspergillus niger (strain ATCC MYA-4892 / CBS 513.88 / FGSC A1513): cbr1, NADH-cytochrome b5 reductase 1 (A2QCV4; physiological direction left-to-right; by similarity)
- Aspergillus oryzae (strain ATCC 42149 / RIB 40) (Yellow koji mold): cbr1, NADH-cytochrome b5 reductase 1 (Q2UFN3; physiological direction left-to-right; by similarity)
- Aspergillus terreus (strain NIH 2624 / FGSC A1156): cbr1, NADH-cytochrome b5 reductase 1 (Q0CY37; physiological direction left-to-right; by similarity)
- Candida albicans (strain SC5314 / ATCC MYA-2876) (Yeast): CBR1, NADH-cytochrome b5 reductase 1 (Q59P03; physiological direction left-to-right; by similarity)
- Candida glabrata (strain ATCC 2001 / BCRC 20586 / JCM 3761 / NBRC 0622 / NRRL Y-65 / CBS 138) (Yeast) (Nakaseomyces glabratus): CBR1, NADH-cytochrome b5 reductase 1 (Q6FLT3; physiological direction left-to-right; by similarity)
- Coccidioides immitis (strain RS) (Valley fever fungus): CBR1, NADH-cytochrome b5 reductase 1 (Q1DWN4; physiological direction left-to-right; by similarity)
- Cryptococcus deneoformans (strain B-3501A) (Cryptococcus neoformans var. neoformans serotype D): CBR1, NADH-cytochrome b5 reductase 1 (P0CP15; physiological direction left-to-right; by similarity)
- Cryptococcus deneoformans (strain JEC21 / ATCC MYA-565) (Cryptococcus neoformans var. neoformans serotype D): CBR1, NADH-cytochrome b5 reductase 1 (P0CP14; physiological direction left-to-right; by similarity)
- Debaryomyces hansenii (strain ATCC 36239 / CBS 767 / BCRC 21394 / JCM 1990 / NBRC 0083 / IGC 2968) (Yeast) (Torulaspora hansenii): CBR1, NADH-cytochrome b5 reductase 1 (Q6BUX2; physiological direction left-to-right; by similarity)
- Eremothecium gossypii (strain ATCC 10895 / CBS 109.51 / FGSC 9923 / NRRL Y-1056) (Yeast) (Ashbya gossypii): CBR1, NADH-cytochrome b5 reductase 1 (Q75AL4; physiological direction left-to-right; by similarity)
- Histoplasma mississippiense (Darling's disease fungus): CBR1, NADH-cytochrome b5 reductase 1 (A6R2K7; physiological direction left-to-right; by similarity)
- Kluyveromyces lactis (strain ATCC 8585 / CBS 2359 / DSM 70799 / NBRC 1267 / NRRL Y-1140 / WM37) (Yeast) (Candida sphaerica): CBR1, NADH-cytochrome b5 reductase 1 (Q6CID0; physiological direction left-to-right; by similarity)
- Laccaria bicolor (strain S238N-H82 / ATCC MYA-4686) (Bicoloured deceiver) (Laccaria laccata var. bicolor): MCR1.1, NADH-cytochrome b5 reductase 1 (B0CQN7; physiological direction left-to-right; by similarity)
- Lodderomyces elongisporus (strain ATCC 11503 / CBS 2605 / JCM 1781 / NBRC 1676 / NRRL YB-4239) (Yeast) (Saccharomyces elongisporus): CBR1, NADH-cytochrome b5 reductase 1 (A5E7U2; physiological direction left-to-right; by similarity)
- Meyerozyma guilliermondii (strain ATCC 6260 / CBS 566 / DSM 6381 / JCM 1539 / NBRC 10279 / NRRL Y-324) (Yeast) (Candida guilliermondii): CBR1, NADH-cytochrome b5 reductase 1 (A5DQ25; physiological direction left-to-right; by similarity)
- Mortierella alpina (Oleaginous fungus) (Mortierella renispora): CBR1, NADH-cytochrome b5 reductase 1 (Q9UR35; physiological direction left-to-right; by similarity)
- Mycosarcoma maydis (Corn smut fungus) (Ustilago maydis): CBR1, NADH-cytochrome b5 reductase 1 (Q4PGW7; physiological direction left-to-right; by similarity)
- Neurospora crassa (strain ATCC 24698 / 74-OR23-1A / CBS 708.71 / DSM 1257 / FGSC 987): cbr1, NADH-cytochrome b5 reductase 1 (Q7RXL1; physiological direction left-to-right; by similarity)
- Parastagonospora nodorum (strain SN15 / ATCC MYA-4574 / FGSC 10173) (Glume blotch fungus) (Phaeosphaeria nodorum): CBR1, NADH-cytochrome b5 reductase 1 (Q0UEY4; physiological direction left-to-right; by similarity)
- Pyricularia oryzae (strain 70-15 / ATCC MYA-4617 / FGSC 8958) (Rice blast fungus) (Magnaporthe oryzae): CBR1, NADH-cytochrome b5 reductase 1 (A4R935; physiological direction left-to-right; by similarity)
- Saccharomyces cerevisiae (strain YJM789) (Baker's yeast): CBR1, NADH-cytochrome b5 reductase 1 (A6ZVM6; physiological direction left-to-right; by similarity)
- Scheffersomyces stipitis (strain ATCC 58785 / CBS 6054 / NBRC 10063 / NRRL Y-11545) (Yeast) (Pichia stipitis): CBR1, NADH-cytochrome b5 reductase 1 (A3GF86; physiological direction left-to-right; by similarity)
- Schizosaccharomyces pombe (strain 972 / ATCC 24843) (Fission yeast): cbr1, NADH-cytochrome b5 reductase 1 (O74557; physiological direction left-to-right; by similarity)
- Vanderwaltozyma polyspora (strain ATCC 22028 / DSM 70294 / BCRC 21397 / CBS 2163 / NBRC 10782 / NRRL Y-8283 / UCD 57-17) (Kluyveromyces polysporus): CBR1, NADH-cytochrome b5 reductase 1 (A7TNL7; physiological direction left-to-right; by similarity)
- Yarrowia lipolytica (strain CLIB 122 / E 150) (Yeast) (Candida lipolytica): CBR1, NADH-cytochrome b5 reductase 1 (Q6CA86; physiological direction left-to-right; by similarity)

Literature: PMID:34154323, PMID:27694803
